MNXR163137: Tyrosine Transport by B0At3

Reaction: Na(+) (MNXM27) [side 1] + chloride (MNXM735978) [side 1] + L-tyrosine (MNXM76) [side 1] = Na(+) (MNXM27) [side 2] + chloride (MNXM735978) [side 2] + L-tyrosine (MNXM76) [side 2]
Mass and charge balanced. Transport between compartments.

The same reaction in each source database:
- BiGG TYRB0AT3tc (Tyrosine Transport by B0At3): Chloride [cytosol] + Sodium [cytosol] + L-Tyrosine [cytosol] = Chloride [extracellular] + Sodium [extracellular] + L-Tyrosine [extracellular]
- VMH TYRB0AT3tc: Sodium [extracellular] + Chloride [extracellular] + L-tyrosine [extracellular] => Sodium [cytosol] + Chloride [cytosol] + L-tyrosine [cytosol]
